MNXR154423: 1-(5'-Phosphoribosyl)-5-amino-4-imidazolecarboxamide:pyrophosphate phosphoribosyltransferase

Reaction: 5 Amino 4 imidazolecarboxyamide (MNXM1091980) + 5-phospho-alpha-D-ribose 1-diphosphate (MNXM1104453) = 5-amino-1-(5-phospho-beta-D-ribosyl)imidazole-4-carboxamide (MNXM1103365) + diphosphate (MNXM11)
Not balanced or not checked.
Compounds:
- 5 Amino 4 imidazolecarboxyamide (MNXM1091980; biggM:5a4icam)
- 5-phospho-alpha-D-ribose 1-diphosphate (MNXM1104453; chebi:58017), C5H8O14P3, charge -5, SMILES O=P([O-])([O-])OC[C@H]1O[C@H](OP(=O)([O-])OP(=O)([O-])[O-])[C@H](O)[C@@H]1O
- 5-amino-1-(5-phospho-beta-D-ribosyl)imidazole-4-carboxamide (MNXM1103365; chebi:58475), C9H13N4O8P, charge -2, SMILES NC(=O)C1=C(N)N([C@@H]2O[C@H](COP(=O)([O-])[O-])[C@@H](O)[C@H]2O)C=N1
- diphosphate (MNXM11; chebi:33019), HO7P2, charge -3, SMILES [H]OP(=O)([O-])OP(=O)([O-])[O-]

The same reaction in each source database:
- BiGG ADPT2_1 (1-(5'-Phosphoribosyl)-5-amino-4-imidazolecarboxamide:pyrophosphate phosphoribosyltransferase): 5-Phospho-alpha-D-ribose 1-diphosphate + 5 Amino 4 imidazolecarboxyamide C4H6N4O = 5-Amino-1-(5-Phospho-D-ribosyl)imidazole-4-carboxamide + Diphosphate
